SLC2A1: pathway-derived functional interactions
Reactome functional interaction network. Organism: Homo sapiens.

- SLC2A1 is acted on by [activation] FGF21.
- SLC2A1 is acted on by [expression control] HIF1A.